Olfr846 (MGI:MGI:3030680)
Organism: Mus musculus
Type: Gene Ontology causal activity model

Annotated activities:
- Or7g28 acts causally upstream of or within G protein-coupled receptor signaling pathway [PMID 14611657]
- Or7g28 acts causally upstream of or within sensory perception of smell [PMID 14611657]
- Or7g28 has olfactory receptor activity [PMID 14611657]
Other statements:
- Or7g28 (located in membrane) [PMID 14611657]